A human signalling or metabolic network element (an asterisk marks a variant)

Definition:
RAG1+RAG2 -> Ku == DNAPKC -> DNAPK+ARTEMIS -> DNAPK+POLX -> DNAPK == LIG4+XRCC4+XLF

Steps:
1. RAG1+RAG2 activates Ku (XRCC6+XRCC5).
2. Ku forms a complex with DNAPKC (PRKDC).
3. DNAPKC leads to DNAPK+ARTEMIS (XRCC6+XRCC5+PRKDC+DCLRE1C).
4. DNAPK+ARTEMIS leads to DNAPK+POLX ((XRCC6+XRCC5+PRKDC)+(POLL, POLM, DNTT)).
5. DNAPK+POLX leads to DNAPK (XRCC6+XRCC5+PRKDC).
6. DNAPK forms a complex with LIG4+XRCC4+XLF (LIG4+XRCC4+NHEJ1).

Genes:
* RAG1; recombination activating 1 (GeneID 5896)
* RAG2; recombination activating 2 (GeneID 5897)
* XRCC6; X-ray repair cross complementing 6 (GeneID 2547)
* XRCC5; X-ray repair cross complementing 5 (GeneID 7520)
* PRKDC; protein kinase, DNA-activated, catalytic subunit (GeneID 5591)
* DCLRE1C; DNA cross-link repair 1C (GeneID 64421)
* POLL; DNA polymerase lambda (GeneID 27343)
* POLM; DNA polymerase mu (GeneID 27434)
* DNTT; DNA nucleotidylexotransferase (GeneID 1791)
* LIG4; DNA ligase 4 (GeneID 3981)
* XRCC4; X-ray repair cross complementing 4 (GeneID 7518)
* NHEJ1; non-homologous end joining factor 1 (GeneID 79840)

Name of this network: V(D)J recombination
KEGG network element N01467, Homo sapiens
Type: Reference

Network maps:
* Double-strand break repair (nt06506)

Pathways:
* Non-homologous end-joining (hsa03450)

References:
* Malu S et al. Role of non-homologous end joining in V(D)J recombination. Immunol Res 54:233-46 (2012) doi:10.1007/s12026-012-8329-z
* de Villartay JP. Congenital defects in V(D)J recombination. Br Med Bull 114:157-67 (2015) doi:10.1093/bmb/ldv020
